# GDP-fucose synthase (dTDP-D-glucose 4,6-dehydratase, TGDS, UniProt O95455)

Organism: Homo sapiens
EC: 4.2.1.46

## Reactions catalysed
GDP-4-Dehydro-6-deoxy-D-mannose + NADPH + Hydrogen Ion => GDP-L-fucose + NADP